Relations of Homo sapiens TRIM8 in Comparative Toxicogenomics Database, through Pathway Commons
Pathway Commons computed the links between genes from records about chemicals. Many just mean that two genes share a chemical or a treatment in the cited papers.

TRIM8 has its expression controlled by INS [PMID 28628672]; LINC01629 [PMID 33656867]; NOG [PMID 27188386]; RGS2 [PMID 34170685].
TRIM8 is affected by 3-isobutyl-1-methyl-7H-xanthine [PMID 28628672]; 5-aza-2'-deoxycytidine [PMID 19194470]; 5-azacytidine [PMID 19194470]; Delta(9)-tetrahydrocannabinol [PMID 12237329, 29691375]; N(alpha)-methyl-L-tryptophan [PMID 31054353]; aflatoxin B1 [PMID 22100608, 30157460]; all-trans-retinoic acid [PMID 33167477]; aristolochic acid A [PMID 33212167]; benzo[a]pyrene [PMID 30157460]; benzo[e]pyrene [PMID 30157460]; bisphenol A [PMID 20678512, 28505145, 30816183, 31601247]; bisphenol F [PMID 28628672]; cisplatin [PMID 27392435]; copper(II) sulfate [PMID 19549813]; dexamethasone [PMID 28628672]; dorsomorphin [PMID 27188386]; doxorubicin [PMID 29803840]; ethyl methanesulfonate [PMID 23649840]; formaldehyde [PMID 23649840]; indometacin [PMID 28628672]; methapyrilene [PMID 30157460]; methyl methanesulfonate [PMID 23649840]; methylmercury chloride [PMID 23179753, 26272509, 27188386]; ozone [PMID 35430440]; panobinostat [PMID 26733615].
TRIM8 is affected by paracetamol [PMID 21420995, 33387578]; trichostatin A [PMID 28542535, 33770205]; tunicamycin [PMID 33770205]; urethane [PMID 28818685]; valproic acid [PMID 24383497, 24935251, 25979313, 26272509, 27188386, 28001369 and 1 more]; vorinostat [PMID 27188386].